Methylglyoxal degradation in Salmonella paratyphi B (strain ATCC BAA-1250 / SPB7)

Class: Secondary metabolite metabolism

Sub-pathway: (R)-lactate from methylglyoxal
Step 2 of 2: Hydroxyacylglutathione hydrolase, gene gloB (SPAB_03353), UniProt A9MZ21, EC 3.1.2.6
  an S-(2-hydroxyacyl)glutathione + H2O = a 2-hydroxy carboxylate + glutathione + H(+) [RHEA:21864]
  Cofactors: Zn(2+)
  Function: Thiolesterase that catalyzes the hydrolysis of S-D-lactoyl-glutathione to form glutathione and D-lactic acid.
  Evidence for the pathway: by sequence model
